NFKB1,NFKBIA,RELA,Ub Complex with Phosphate

Organism: Homo sapiens
Cofactors: Phosphate

Reactions it takes part in
NFKB1,NFKBIA,RELA,Ub Complex with Phosphate => NFKB1,RELA complex + NFKBIA with phosphate

Regulation
NFKB1,NFKBIA,RELA Complex with Phosphate activates (+) NFKB1,NFKBIA,RELA,Ub Complex with Phosphate
NFKB1,NFKBIA,RELA,Ub Complex with Phosphate activates (+) RELA,NFKB1 Complex
[Protein kinase C complex:Calcium] activates (+) NFKB1,NFKBIA,RELA,Ub Complex with Phosphate
I-kappa-B kinase (IKK) complex activates (+) NFKB1,NFKBIA,RELA,Ub Complex with Phosphate
NFKB1,NFKBIA,RELA,Ub Complex with Phosphate activates (+) NFKBIA with phsophate

Subunits
Polyubiquitin-C (UBC, UniProt P0CG48)
Transcription factor p65 (RELA, UniProt Q04206). NF-kappa-B is a pleiotropic transcription factor present in almost all cell types and is the endpoint of a series of signal transduction events that are initiated by a vast array of stimuli related to many biological processes such as inflammation, immunity, differentiation, cell growth, tumorigenesis and apoptosis. NF-kappa-B is a homo- or heterodimeric complex formed by the Rel-like domain-containing proteins RELA/p65, RELB, NFKB1/p105, NFKB1/p50, REL and NFKB2/p52 and the heterodimeric p65-p50 complex appears to be most abundant one. The dimers bind at kappa-B sites in the DNA of their target genes and the individual dimers have distinct preferences for different kappa-B sites that they can bind with distinguishable affinity and specificity. Different dimer combinations act as transcriptional activators or repressors, respectively. NF-kappa-B is controlled by various mechanisms of post-translational modification and subcellular compartmentalization as well as by interactions with other cofactors or corepressors. NF-kappa-B complexes are held in the cytoplasm in an inactive state complexed with members of the NF-kappa-B inhibitor (I-kappa-B) family. In a conventional activation pathway, I-kappa-B is phosphorylated by I-kappa-B kinases (IKKs) in response to different activators, subsequently degraded thus liberating the active NF-kappa-B complex which translocates to the nucleus. NF-kappa-B heterodimeric p65-p50 and p65-c-Rel complexes are transcriptional activators. The NF-kappa-B p65-p65 complex appears to be involved in invasin-mediated activation of IL-8 expression. The inhibitory effect of I-kappa-B upon NF-kappa-B the cytoplasm is exerted primarily through the interaction with p65. p65 shows a weak DNA-binding site which could contribute directly to DNA binding in the NF-kappa-B complex. Associates with chromatin at the NF-kappa-B promoter region via association with DDX1. Essential for cytokine gene expression in T-cells (PubMed:15790681).
Nuclear factor NF-kappa-B p105 subunit (NFKB1, UniProt P19838). NF-kappa-B is a pleiotropic transcription factor present in almost all cell types and is the endpoint of a series of signal transduction events that are initiated by a vast array of stimuli related to many biological processes such as inflammation, immunity, differentiation, cell growth, tumorigenesis and apoptosis. NF-kappa-B is a homo- or heterodimeric complex formed by the Rel-like domain-containing proteins RELA/p65, RELB, NFKB1/p105, NFKB1/p50, REL and NFKB2/p52 and the heterodimeric p65-p50 complex appears to be most abundant one. The dimers bind at kappa-B sites in the DNA of their target genes and the individual dimers have distinct preferences for different kappa-B sites that they can bind with distinguishable affinity and specificity. Different dimer combinations act as transcriptional activators or repressors, respectively. NF-kappa-B is controlled by various mechanisms of post-translational modification and subcellular compartmentalization as well as by interactions with other cofactors or corepressors. NF-kappa-B complexes are held in the cytoplasm in an inactive state complexed with members of the NF-kappa-B inhibitor (I-kappa-B) family. In a conventional activation pathway, I-kappa-B is phosphorylated by I-kappa-B kinases (IKKs) in response to different activators, subsequently degraded thus liberating the active NF-kappa-B complex which translocates to the nucleus. NF-kappa-B heterodimeric p65-p50 and RelB-p50 complexes are transcriptional activators. The NF-kappa-B p50-p50 homodimer is a transcriptional repressor, but can act as a transcriptional activator when associated with BCL3. NFKB1 appears to have dual functions such as cytoplasmic retention of attached NF-kappa-B proteins by p105 and generation of p50 by a cotranslational processing. The proteasome-mediated process ensures the production of both p50 and p105 and preserves their independent function, although processing of NFKB1/p105 also appears to occur post-translationally. p50 binds to the kappa-B consensus sequence 5'-GGRNNYYCC-3', located in the enhancer region of genes involved in immune response and acute phase reactions. In a complex with MAP3K8, NFKB1/p105 represses MAP3K8-induced MAPK signaling; active MAP3K8 is released by proteasome-dependent degradation of NFKB1/p105.
NF-kappa-B inhibitor alpha (NFKBIA, UniProt P25963)